Phosphorylation of the activation loop serines on MEK1 and 2 decreases affinity for allosteric inhibitors such as trametinib and selumetinib
Molecular Pathways: Adaptive Kinome Reprogramming in Response to Targeted Inhibition of the BRAF-MEK-ERK Pathway in Cancer. Gary L. Johnson, et al. Clin Cancer Res. ;20(10):2516-2522. PMC4024346, F2

Phosphorylation of the activation loop serines on MEK1 and 2 decreases affinity for allosteric inhibitors such as trametinib and selumetinib. MEK1 T292 is a phosphorylation site for ERK1/2 that negatively regulates MEK1 kinase activity. MEK2 lacks this negative feedback regulatory site and is not feedback inhibited by ERK1/2 dependent phosphorylation.
